oxadiazon
Chrysemys picta, Comparative Toxicogenomics Database, MeSH C012466

Interactions in context:
- oxadiazon binds to and results in increased activity of AR protein (PMID 33049310)
- oxadiazon binds to and results in increased activity of ESR1 protein (PMID 33049310)
- oxadiazon binds to and results in increased activity of THRA protein (PMID 33049310)
